acyl-CoA oxidase (3-hydroxy-3-methylglutaryl-CoA transporter, ?, UniProt Z0Z000)

Organism: not recorded

Reactions catalysed
a 2,3,4-saturated fatty acyl CoA  + Oxygen => a trans-2-enoyl-CoA  + Hydrogen peroxide

Function
3-hydroxy-3-methylglutaryl-CoA transporter is a predicted transporter localized to the mitochondria inner membrane that is theorized to import 3-hydroxy-3-methylglutaryl-CoA into the mitochondrial matrix from the cytosol.